Bungarotoxins
Drosophila melanogaster, Comparative Toxicogenomics Database, MeSH D002038

Effects on cell and tissue processes:
- Bungarotoxins inhibits the reaction [imidacloprid affects calcium ion homeostasis], in Cholinergic Neurons (PMID 16453147)
